Relations of Homo sapiens EPHX4 in Comparative Toxicogenomics Database, through Pathway Commons

EPHX4 is affected by S-(1,2-dichlorovinyl)-L-cysteine [PMID 35811015]; benzo[a]pyrene [PMID 27901495]; fonofos [PMID 22847954]; lipopolysaccharide [PMID 35811015]; methylparaben [PMID 31745603]; parathion [PMID 22847954]; sunitinib [PMID 31533062]; terbufos [PMID 22847954]; thapsigargin [PMID 29453283]; valproic acid [PMID 23179753, 25979313, 27188386].